phosphatidate (Saureus) (cpd16080) in ModelSEED biochemistry

BiGG pa_SA

Formed in:
- H2O + 0.02 CDPdiacylglycerol (Saureus) <=> CMP + 2 H+ + 0.02 phosphatidate (Saureus) (rxn10854)
- ATP + 0.02 1,2-Daicylglycerol (Saureus) <=> ADP + H+ + 0.02 phosphatidate (Saureus) (rxn10858)
- Glycerol-3-phosphate + 0.024 Palmitate + 0.116 ocdca + 0.004 Myristic acid + 0.013 fa1 + 0.15 fa11 + 0.35 fa12 + 0.169 fa3 + 0.792 fa4 + 0.033 fa6 + 0.186 Fatty Acid (Anteiso-C19:0) + 0.063 Fatty Acid (C20:0) <=> 0.02 phosphatidate (Saureus) (rxn10872)
Consumed in:
- CTP + H+ + 0.02 phosphatidate (Saureus) <=> PPi + 0.02 CDPdiacylglycerol (Saureus) (rxn10859)
- H2O + 0.02 phosphatidate (Saureus) <=> Phosphate + 0.02 1,2-Daicylglycerol (Saureus) (rxn10871)